OptFlux repository model iJW145: Porphyrin and chlorophyll metabolism
Organism: Mycoplasmoides pneumoniae M129
1 reaction and 1 gene.
The model file names no subsystems; reactions are grouped by the subsystem or pathway that their identifiers have in BiGG, VMH, KEGG or MetaCyc, so a group may be only a fragment of its pathway.

1. Glutamyl-tRNA synthetase (IR04284)
   tRNA(Glu) + ATP + L-Glutamate → Pyrophosphate + AMP + L-Glutamyl-tRNA(Glu)  (cytosol)
   Genes: MPN678
   KEGG R05578